MIR301A (Homo sapiens): relations recorded in Comparative Toxicogenomics Database
This database curates links between chemicals and genes. Its gene-to-gene pairs are inferred by rule, often only because both genes are linked to the same chemical, so the cited papers may not show a direct effect.

MIR301A controls expression of ESR1.
MIR301A is affected by (-)-citrinin [PMID 30428381]; 2,3,7,8-tetrachlorodibenzodioxine [PMID 30096437]; Licochalcone B [PMID 33647349]; acrolein [PMID 24812010]; arsenite(3-) [PMID 22728250]; paracetamol [PMID 28545106]; sodium arsenite [PMID 28972549, 35314868].